References for The Conotoxin Con-ikot-ikot/Conopressin/Conophysin/Conodipine (CCCCC) Family (TC 8.B.40)

Möller, C. and F. Marí. (2011). 9.3 KDa components of the injected venom of Conus purpurascens define a new five-disulfide conotoxin framework. Biopolymers 96: 158-165.
Moreno, E., C. Tovar-Palacio, P. de los Heros, B. Guzmán, N.A. Bobadilla, N. Vázquez, D. Riccardi, E. Poch, and G. Gamba. (2004). A single nucleotide polymorphism alters the activity of the renal Na+:Cl- cotransporter and reveals a role for transmembrane segment 4 in chloride and thiazide affinity. J. Biol. Chem. 279: 16553-16560.
Peng, C., G. Yao, B.M. Gao, C.X. Fan, C. Bian, J. Wang, Y. Cao, B. Wen, Y. Zhu, Z. Ruan, X. Zhao, X. You, J. Bai, J. Li, Z. Lin, S. Zou, X. Zhang, Y. Qiu, J. Chen, S.L. Coon, J. Yang, J.S. Chen, and Q. Shi. (2016). High-throughput identification of novel conotoxins from the Chinese tubular cone snail (Conus betulinus) by multi-transcriptome sequencing. Gigascience 5: 17.
Robinson, S.D. and R.S. Norton. (2014). Conotoxin gene superfamilies. Mar Drugs 12: 6058-6101.
Sudewi, A.A.R., N.M. Susilawathi, B.K. Mahardika, A.N. Mahendra, M. Pharmawati, M.A. Phuong, and G.N. Mahardika. (2019). Selecting Potential Neuron.al Drug Leads from Conotoxins of Various Venomous Marine Cone Snails in Bali, Indonesia. ACS Omega 4: 19483-19490.
Walker, C.S., S. Jensen, M. Ellison, J.A. Matta, W.Y. Lee, J.S. Imperial, N. Duclos, P.J. Brockie, D.M. Madsen, J.T. Isaac, B. Olivera, and A.V. Maricq. (2009). A novel Conus snail polypeptide causes excitotoxicity by blocking desensitization of AMPA receptors. Curr. Biol. 19: 900-908.
Zamora-Bustillos, R., M.A. Martínez-Núñez, M.B. Aguilar, R.C. Collí-Dula, and D.A. Brito-Domínguez. (2021). Identification of Novel Conotoxin Precursors from the Cone Snail by High-Throughput RNA Sequencing. Mar Drugs 19:.